MNXR96060: Asparagine synthetase

Reaction: L-asparagine + diphosphate + H(+) + AMP = L-aspartate + ATP + NH4(+)
Mass and charge balanced.
Compounds:
- L-asparagine (MNXM1107821; chebi:58048), C4H8N2O3, charge 0, SMILES NC(=O)C[C@H]([NH3+])C(=O)[O-]
- diphosphate (MNXM11; chebi:33019), HO7P2, charge -3, SMILES [H]OP(=O)([O-])OP(=O)([O-])[O-]
- H(+) (MNXM1; mnx:PROTON), H, charge 1, SMILES [H+]
- AMP (MNXM728294; chebi:456215), C10H12N5O7P, charge -2, SMILES NC1=NC=NC2=C1N=CN2[C@@H]1O[C@H](COP(=O)([O-])[O-])[C@@H](O)[C@H]1O
- L-aspartate (MNXM1364497; chebi:29991), C4H6NO4, charge -1, SMILES [NH3+][C@@H](CC(=O)[O-])C(=O)[O-]
- ATP (MNXM3; chebi:30616), C10H12N5O13P3, charge -4, SMILES NC1=NC=NC2=C1N=CN2[C@@H]1O[C@H](COP(=O)([O-])OP(=O)([O-])OP(=O)([O-])[O-])[C@@H](O)[C@H]1O
- NH4(+) (MNXM729302; chebi:28938), H4N, charge 1, SMILES [H][N+]([H])([H])[H]
EC numbers: 6.3.1.1 (aspartate--ammonia ligase); 6.3.5.4 (asparagine synthase (glutamine-hydrolyzing))

The same reaction in each source database:
- BiGG ASNS2 (Asparagine synthetase): AMP C10H12N5O7P + L-Asparagine + H+ + Diphosphate = L-Aspartate + ATP C10H12N5O13P3 + Ammonium
- KEGG R00483 (L-aspartate:ammonia ligase (AMP-forming)): ATP + L-Aspartate + Ammonia <=> AMP + Diphosphate + L-Asparagine
- MetaCyc ASNSYNA-RXN: ATP + L-aspartate + ammonium => diphosphate + AMP + L-asparagine + H+
- MetaCyc RXN-22734: ATP + L-aspartate + ammonia => diphosphate + AMP + L-asparagine
- Rhea 11372: L-aspartate + NH4(+) + ATP = L-asparagine + AMP + diphosphate + H(+)
- ModelSEED rxn00340 (L-aspartate:ammonia ligase (AMP-forming); L-Aspartate:ammonia ligase (AMP-forming); L-asparagine synthetase; R00483; asparagine synthetase; asparaginesynthetase; aspartate-ammonia ligase): ATP + NH3 + L-Aspartate = PPi + AMP + 2 H+ + L-Asparagine
- ModelSEED rxn29993 (asparagine synthetase; ASNS2; L-Aspartate:ammonia ligase (AMP-forming); L-asparagine synthetase; L-aspartate:ammonia ligase (AMP-forming); asparaginesynthetase; aspartate-ammonia ligase): ATP + NH3 + L-Aspartate = PPi + AMP + 2 H+ + L-Asparagine
- VMH ASNS2: Ammonium + ATP + L-aspartate => h + Diphosphate + AMP + L-asparagine
